Ankrah2021 - Genome scale metabolic model of Drosophila gut microbe Acetobacter tropicalis (BioModels MODEL2002040004): Fatty Acid Biosynthesis Initiation
Organism: Acetobacter tropicalis
4 reactions and 8 genes.

reaction | equation | compartment | EC | gene rule | PMID
ACCOAC: Acetyl-CoA carboxylase | Acetyl-CoA + ATP + Bicarbonate => ADP + H+ + Malonyl-CoA + Phosphate | cytoplasm | 6.4.1.2 | AtDm6_1364 and AtDm6_3657 and AtDm6_1880 and AtDm6_1881 | -
MCOATA: Malonyl-CoA-ACP transacylase | acyl carrier protein + Malonyl-CoA <=> CoA + Malonyl-[acyl-carrier protein] | cytoplasm | 2.3.1.39 | AtDm6_2559 or AtDm6_2985 | -
KAS14: Beta-ketoacyl-ACP synthase | Acetyl-ACP + H+ + Malonyl-[acyl-carrier protein] => acyl carrier protein + Acetoacetyl-ACP + CO2 | cytoplasm | 2.3.1.41 | AtDm6_2380 and AtDm6_2981 | -
ACOATA: Acetyl-CoA ACP transacylase | acyl carrier protein + Acetyl-CoA <=> Acetyl-ACP + CoA | cytoplasm | 2.3.1.38 | AtDm6_2380 and AtDm6_2981 | -

Genes: AtDm6_1364, AtDm6_3657, AtDm6_1880, AtDm6_1881, AtDm6_2559, AtDm6_2985, AtDm6_2380, AtDm6_2981